ZNF764 (zinc finger protein 764)
Signalling relations curated in SPIKE. Organism: Homo sapiens.

Interacts with: MDFI (Y2H) [PMID 16189514, 17145710]; PLSCR1 (Y2H) [PMID 16189514, 17145710]; SUFU (Y2H) [PMID 16189514, 17145710]; CCDC85B (Y2H) [PMID 16189514]; KRTAP4-12 (Y2H) [PMID 16189514, 17145710]